Pathway figure: Proteomic analysis of zoledronic-acid resistant prostate cancer cells unveils novel pathways characterizing an invasive phenotype
Paper: Proteomic analysis of zoledronic-acid resistant prostate cancer cells unveils novel pathways characterizing an invasive phenotype. Maria Rita Milone, et al. Oncotarget. 2015 Mar 10;6(7):5324-5341. PMC4467152, F5
Candidate Homo sapiens genes, from OCR of the figure and alias matching: KCNE4, FANCL, TINAG

Caption: The network included 6 of the 7 validated proteins with direct and indirect relations (ANXA1, FLMNA, PSMA6, ALDH7A1, LMNA, LMNB2) connected with both αv (ITGAV) and uPAR (PLAUR) proteins and localized to a specific cell compartment (all colored in orange). Network proteins are visualized by proper symbols, which specify the functional nature of protein. Each node represents a protein and its direct (represented by solid lines) and indirect (represented by dotted lines) association with other proteins. Proteins with no background color were undetected in the study but have been inserted by IPA to produce a highly connected network.
